TCF20 (Homo sapiens): relations recorded in Comparative Toxicogenomics Database
This database curates links between chemicals and genes. Its gene-to-gene pairs are inferred by rule, often only because both genes are linked to the same chemical, so the cited papers may not show a direct effect.

TCF20 has its state changed by OGA.
TCF20 is affected by 2,2',4,4'-Tetrabromodiphenyl ether [PMID 31675489]; 2,4,6-tribromophenol [PMID 31675489]; 2,4-dibromophenyl 2,4,6-tribromophenyl ether [PMID 31675489]; Aflatoxin B2 alpha [PMID 30157460]; CGP 52608 [PMID 28238834]; FR900359 [PMID 37730182]; L-ascorbic acid [PMID 26424790]; Lactic Acid [PMID 30851411]; aflatoxin B1 [PMID 27153756]; all-trans-retinoic acid [PMID 33167477]; amiodarone [PMID 19774075]; amphotericin B [PMID 28534445]; aristolochic acid A [PMID 33212167]; bisphenol A [PMID 31675489]; caffeine [PMID 35688186]; decabromodiphenyl ether [PMID 31675489]; dexamethasone [PMID 26424790]; dicrotophos [PMID 28302478]; enzyme inhibitor [PMID 23301498]; glycerol 2-phosphate [PMID 26424790]; urethane [PMID 28818685]; valproic acid [PMID 29154799].
TCF20 is in a complex with RORA.